A compound

Properties:
  Formula: C20H30O2
  Exact mass: 302.2246
  Mol weight: 302.451

This compound is 17beta-Hydroxy-2alpha,17-dimethylestr-4-en-3-one.
KEGG compound C15259
Also called: 2alpha,17-Dimethyl-19-nortestosterone

Cross-references:
  PubChem: 17396256
  ChEBI: 79761
  NIKKAJI: J2.792.185J
